2 reactions in ModelSEED biochemistry, ordered through shared intermediates.

1. L-Glutamate:ammonia ligase (ADP-forming) (rxn00187): ATP + NH3 + L-Glutamate <=> ADP + Phosphate + L-Glutamine + H+. EC 6.3.1.2; dG'0 -4.1 +/- 0.6 kcal/mol (openTECR)
2. ferredoxin-dependent glutamate synthase (rxn19828): 2 L-Glutamate + 2 Oxidized-ferredoxins <=> 2-Oxoglutarate + L-Glutamine + 2 H+ + 2 Reduced-ferredoxins. EC 1.4.7.1

These steps belong to the MetaCyc pathway ammonia assimilation cycle II.
Classes: Ammonia Assimilation; L-glutamate Biosynthesis; L-glutamine Biosynthesis; Nitrogen Compound Metabolism; Proteinogenic Amino Acid Biosynthesis; Inorganic Nutrient Metabolism; Amino Acid Biosynthesis; Metabolic Clusters; Degradation/Utilization/Assimilation
Contained in: superpathway of ammonia assimilation (plants); L-glutamate and L-glutamine biosynthesis; L-glutamine biosynthesis III
Contains: L-glutamate biosynthesis V; L-glutamine biosynthesis I